Pathway: pentose phosphate pathway
Organism: Vanderwaltozyma polyspora (strain ATCC 22028 / DSM 70294 / BCRC 21397 / CBS 2163 / NBRC 10782 / NRRL Y-8283 / UCD 57-17) (Kluyveromyces polysporus)

Class: Carbohydrate degradation

Sub-pathway: D-ribose 5-phosphate from D-ribulose 5-phosphate (non-oxidative stage)
Step 1 of 1: Ribose-5-phosphate isomerase, gene RKI1, UniProt A7TLF7, EC 5.3.1.6
  aldehydo-D-ribose 5-phosphate = D-ribulose 5-phosphate [RHEA:14657]
  Location: Cytoplasm
